Operon: S477->ykoP operon
Species: Bacillus subtilis 168
Database: SubtiWiki

Genes in order:
1. S477 (new_1399409_1400187): 5'UTR of ykoP
2. ykoP (BSU_13360): unknown

Repressed by: fur, kre, nsrR
Activated by: resD
Sigma factor: sigA
